Reaction: H2O + Dodecanoyl-[acyl-carrier protein] <-> Holo-[acyl-carrier protein] + Dodecanoate (SABIO-RK)

Umbellularia californica: dodecanoyl-[acyl-carrier-protein] hydrolase (EC 3.1.2.21), FATB1 (Q41635). Source: Modification of the substrate specificity of an acyl-acyl carrier protein thioesterase by protein engineering (PMID 7479856).
  - H2O + Dodecanoyl-[acyl-carrier protein] => Dodecanoate + Holo-[acyl-carrier protein]; recombinant; pH 8, 30 °C; Km(Dodecanoyl-[acyl-carrier protein]) 1.9e-06 ± 5e-07 M